# NOTCH
Organism: Homo sapiens
Source: CellChatDB, pathway

Members (10):
1. DLK1, DLL1, DLL3, DLL4, JAG1, JAG2, NOTCH1, NOTCH2, NOTCH3, NOTCH4